Gene cluster studied by experiment.
Organism: Prevotella sp. Sc00026
Genome: JX424618, 10820-37418
Loci: AGH13958.1-AGH13973.1
Evidence: fosmid library screen, sequence homology analysis
PMID: 24448980

Genes in order:

AGH13958.1, 1-2331 (-): CAZyme, GH26 + GH5_4
AGH13959.1, 2328-2777 (-): GH5_7
AGH13960.1, 2854-4818 (-): hypothetical protein
AGH13961.1, 4840-6222 (-): hypothetical protein
AGH13962.1, 6243-8000 (-): SusD
AGH13963.1, 8020-11301 (-): transporter, TC 1.B.14.6.1
AGH13964.1, 11768-12655 (-): transcription factor, HTH_AraC,HTH_AraC,DBD-SUPERFAMILY + 0036286,DBD-SUPERFAMILY + 0035607
AGH13965.1, 12652-13872 (-): N-acyl-D-glucosamine 2-epimerase
AGH13966.1, 13875-15218 (-): transporter, TC 2.A.2.3.4
AGH13967.1, 15240-16412 (-): CAZyme, GH130_1
AGH13968.1, 16420-17493 (-): CAZyme, GH26
AGH13969.1, 17490-18743 (-): CAZyme, CE7
AGH13970.1, 19155-20612 (+): CAZyme, CE20
AGH13971.1, 20641-22830 (+): CAZyme, GH36
AGH13972.1, 22913-25270 (-): CAZyme, GH3
AGH13973.1, 25313-26599 (-): CAZyme, GH5_7

Name of this entry: cellulose degradation locus of Prevotella sp. Sc00026 (PUL0239).